# Uncharacterized protein yeaE (yeaE, b1781, UniProt P76234)

Organism: Escherichia coli K-12 MG1655
EC: 1.1.1.-, 1.1.1.2
General function: Involved in oxidoreductase activity
Specific function: Specific function unknown

## Reactions
Hydrogen ion + Pyruvaldehyde + NADPH => Acetol + NADP

## Metabolites
Hydrogen ion; NADP; NADPH; Pyruvaldehyde

## Gene Ontology
Function: catalytic activity; oxidoreductase activity
Process: metabolic process; oxidation reduction

## References
PMID 9278503, PMID 16738553, PMID 9097040